# Lotusine
KEGG compound C17567
Also called: (-)-Lotusine; D-(-)-Lotusine

Properties
  Formula: C19H24NO3
  Exact mass: 314.1756
  Mol weight: 314.40

Cross-references
  PubChem: 96023912
  KNApSAcK: C00025934 C00028490
  NIKKAJI: J2.049.459J
